EC 7.2.2.11: ABC-type Ni2+ transporter (BRENDA)
Reaction: ATP + H2O + Ni2+-[nickel-binding protein][side 1] = ADP + phosphate + Ni2+[side 2] + [nickel-binding protein][side 1]
Class: Translocases > Catalysing the translocation of inorganic cations > Linked to the hydrolysis of a nucleoside triphosphate
Synonyms: nickel-transporting ATPase, nickel transporter, NiuBDE

Protein:
- Helicobacter pylori, Helicobacter pylori G27 [Hendricks 1997, Fischer 2016]
- ATCC 33488; Thermoanaerobacter kivui [Yang 1989]
- formerly named Festuca arundinacea; Lolium arundinaceum [Shabani 2016]

Natural substrates and products:
- ATP + H2O + Bi3+-[bismuth-binding protein][side 1] -> ADP + phosphate + Bi3+[side 2] + [bismuth-binding protein][side 1]; Helicobacter pylori, Helicobacter pylori G27 [Fischer 2016]
- ATP + H2O + Co2+-[cobalt-binding protein][side 1] -> ADP + phosphate + Co2+[side 2] + [cobalt-binding protein][side 1]; Helicobacter pylori, Helicobacter pylori G27 [Fischer 2016]
- ATP + H2O + Ni2+-[nickel-binding protein][side 1] -> ADP + phosphate + Ni2+[side 2] + [nickel-binding protein][side 1]; Helicobacter pylori, Helicobacter pylori G27 [Fischer 2016]
- ATP + H2O + Ni2+/out -> ADP + phosphate + Ni2+/in (the capacity for Ni2+ transport is greatest with cells harvested from the mid-exponential to late-exponential phases of growth); Thermoanaerobacter kivui [Yang 1989]

Substrates and products:
- ATP + H2O + Ni2+/out -> ADP + phosphate + Ni2+/in; Thermoanaerobacter kivui, Helicobacter pylori [Yang 1989, Hendricks 1997]

Activators (+):
- D-glucose (stimulates); Thermoanaerobacter kivui [Yang 1989]
- H2 (stimulates); Thermoanaerobacter kivui [Yang 1989]

Inhibitors (-):
- Mg2+; Thermoanaerobacter kivui [Yang 1989]

KM:
- 0.0023 mM for Ni2+; Thermoanaerobacter kivui [Yang 1989]

Function:
- physiological function (the enzyme is indispensable for colonization of the mouse model by Helicobacter pylori. The enzyme participates in nickel-dependent urease activation at pH 5.0 and survival under acidic conditions mimicking those encountered in the stomach. The enzyme is also able to carry out this activity at neutral pH and is essential for colonization of the mouse stomach); Helicobacter pylori [Fischer 2016]

Expression:
- up-regulated (in plants exposed to 30 and 90 ppm Ni2+, the enzyme gene is significantly upregulated to 2.4 and 1.7times, respectively, compared to zero Ni2+ treatment but not in 180 ppm Ni2+ treatment); Lolium arundinaceum [Shabani 2016]

Localisation:
- periplasm; Helicobacter pylori [Fischer 2016]

Source tissue:
- root; Lolium arundinaceum [Shabani 2016]
- shoot; Lolium arundinaceum [Shabani 2016]

pH optimum:
- 6.5 (at 55°C); Thermoanaerobacter kivui [Yang 1989]

Temperature optimum:
- 40-75 °C (40°C: activity at 40°C is 40% of the activity at 75°C); Thermoanaerobacter kivui [Yang 1989]

Names used:
- nickel transporter; Helicobacter pylori [Fischer 2016]
- NiuBDE; Helicobacter pylori [Fischer 2016]

References:
[Yang 1989] Yang, H.; Daniel, S.L.; Hsu, T.; Drake, H.L. Nickel transport by the thermophilic acetogen Acetogenium kivui (1989), Appl. Environ. Microbiol., 55, 1078-1081.
[Hendricks 1997] Hendricks, J.K.; Mobley, H.L.T. Helicobacter pylori ABC transporter: effect of allelic exchange mutagenesis on urease activity (1997), J. Bacteriol., 179, 5892-5902.
[Shabani 2016] Shabani, L.; Sabzalian, M.; Mostafavi pour, S. Arbuscular mycorrhiza affects nickel translocation and expression of ABC transporter and metallothionein genes in Festuca arundinacea (2016), Mycorrhiza, 26, 67-76 .
[Fischer 2016] Fischer, F.; Robbe-Saule, M.; Turlin, E.; Mancuso, F.; Michel, V.; Richaud, P.; Veyrier, F.; De Reuse, H.; Vinella, D. Characterization in Helicobacter pylori of a nickel transporter essential for colonization that was acquired during evolution by gastric Helicobacter species (2016), PLoS Pathog., 12, e1006018 .